L-valine biosynthesis in Cyanothece sp. (strain PCC 7425 / ATCC 29141)

Class: Amino-acid biosynthesis

Sub-pathway: L-valine from pyruvate
Step 2 of 4: Ketol-acid reductoisomerase (NADP(+)), gene ilvC (Cyan7425_1343), UniProt B8HNI6, EC 1.1.1.86
  (2R)-2,3-dihydroxy-3-methylbutanoate + NADP(+) = (2S)-2-acetolactate + NADPH + H(+) [RHEA:22068]
  (2R,3R)-2,3-dihydroxy-3-methylpentanoate + NADP(+) = (S)-2-ethyl-2-hydroxy-3-oxobutanoate + NADPH + H(+) [RHEA:13493]
  Cofactors: Mg(2+)
  Evidence for the pathway: by sequence model
